One carbon pool by folate
Source: KEGG, through Pathway Commons. Organism: Saccharomyces cerevisiae.
Linked maps: Folate biosynthesis
The pairs below are inferred automatically from reactions and complexes. Any citations are for those, not for the pair itself.

Binary relations derived from the pathway's reactions:
Each of dihydrofolic acid, dTMP, (6R)-5,10-methylenetetrahydrofolic acid is consumed under control of CDC21.
dUMP is consumed under control of CDC21 [PMID 2656695, 11278511].
dihydrofolic acid is used to produce (6S)-5,6,7,8-tetrahydrofolic acid [PMID 2248959, 6323448]; (6R)-5,10-methylenetetrahydrofolic acid, dUMP, folic acid.
(6S)-5,6,7,8-tetrahydrofolic acid is used to produce dihydrofolic acid [PMID 2656695, 11278511]; 10-formyltetrahydrofolic acid [PMID 12937168, 16171773, 19948730]; ammonia [PMID 6469978]; (6R)-5,10-methylenetetrahydrofolic acid, AICA ribonucleotide, N(1)-(5-phospho-D-ribosyl)glycinamide, dihydrolipoylprotein, folic acid.
10-formyltetrahydrofolic acid is used to produce (6S)-5,6,7,8-tetrahydrofolic acid [PMID 2147474, 8567683, 11096114, 11381136, 12450384, 12937168 and 3 more]; N-(N-formylglycyl)-5-O-phosphono-beta-D-ribofuranosylamine, fMet-tRNA(fMet); 5-formamido-1-(5-phospho-D-ribosyl)imidazole-4-carboxamide [PMID 8567683, 11096114, 18388293].
(6R)-5,10-methenyltetrahydrofolic acid is used to produce (6R)-5,10-methylenetetrahydrofolic acid, 5-formyltetrahydrofolic acid.
5-formyltetrahydrofolic acid is used to produce (6R)-5,10-methenyltetrahydrofolic acid.
5-methyltetrahydrofolic acid is used to produce (6R)-5,10-methylenetetrahydrofolic acid.
Each of ammonia, dihydrolipoylprotein is used to produce (6S)-5,6,7,8-tetrahydrofolic acid, S(8)-aminomethyldihydrolipoylprotein.
Met-tRNA(Met) is used to produce (6S)-5,6,7,8-tetrahydrofolic acid, fMet-tRNA(fMet).
S(8)-aminomethyldihydrolipoylprotein is used to produce (6R)-5,10-methylenetetrahydrofolic acid, ammonia, dihydrolipoylprotein.
dTMP is used to produce (6R)-5,10-methylenetetrahydrofolic acid, dUMP.
dUMP is used to produce dTMP, dihydrofolic acid [PMID 2656695, 11278511].
N(1)-(5-phospho-D-ribosyl)glycinamide is used to produce (6S)-5,6,7,8-tetrahydrofolic acid [PMID 2147474, 11381136, 12450384, 18388293]; N-(N-formylglycyl)-5-O-phosphono-beta-D-ribofuranosylamine.
5-formamido-1-(5-phospho-D-ribosyl)imidazole-4-carboxamide is used to produce 10-formyltetrahydrofolic acid, AICA ribonucleotide.
AICA ribonucleotide is used to produce (6S)-5,6,7,8-tetrahydrofolic acid, 5-formamido-1-(5-phospho-D-ribosyl)imidazole-4-carboxamide [PMID 8567683, 11096114, 18388293].
(6R)-5,10-methylenetetrahydrofolic acid is used to produce (6R)-5,10-methenyltetrahydrofolic acid, (6S)-5,6,7,8-tetrahydrofolic acid, S(8)-aminomethyldihydrolipoylprotein, dTMP, dihydrofolic acid.
folic acid is used to produce dihydrofolic acid [PMID 2248959, 6323448].
formic acid is used to produce 10-formyltetrahydrofolic acid [PMID 12937168, 16171773, 19948730].
N-(N-formylglycyl)-5-O-phosphono-beta-D-ribofuranosylamine is used to produce 10-formyltetrahydrofolic acid, N(1)-(5-phospho-D-ribosyl)glycinamide.
CDC21 controls production of dTMP, dihydrofolic acid [PMID 2656695, 11278511]; (6R)-5,10-methylenetetrahydrofolic acid, dUMP.
dihydrofolic acid reacts with dTMP.
(6S)-5,6,7,8-tetrahydrofolic acid reacts with 5-formamido-1-(5-phospho-D-ribosyl)imidazole-4-carboxamide, N-(N-formylglycyl)-5-O-phosphono-beta-D-ribofuranosylamine, S(8)-aminomethyldihydrolipoylprotein; formic acid [PMID 12937168, 16171773, 19948730].
10-formyltetrahydrofolic acid reacts with Met-tRNA(Met); N(1)-(5-phospho-D-ribosyl)glycinamide [PMID 2147474, 11381136, 12450384, 18388293]; AICA ribonucleotide [PMID 8567683, 11096114, 18388293].
ammonia reacts with (6R)-5,10-methylenetetrahydrofolic acid, dihydrolipoylprotein.
Each of dihydrolipoylprotein, dUMP reacts with (6R)-5,10-methylenetetrahydrofolic acid.

Genes (1): CDC21
Small molecules (20): (6R)-5,10-methenyltetrahydrofolic acid; (6R)-5,10-methylenetetrahydrofolic acid; (6S)-5,6,7,8-tetrahydrofolic acid; 10-formyltetrahydrofolic acid; 5-formamido-1-(5-phospho-D-ribosyl)imidazole-4-carboxamide; 5-formyltetrahydrofolic acid; 5-methyltetrahydrofolic acid; AICA ribonucleotide; Met-tRNA(Met); N(1)-(5-phospho-D-ribosyl)glycinamide; N-(N-formylglycyl)-5-O-phosphono-beta-D-ribofuranosylamine; S(8)-aminomethyldihydrolipoylprotein; ammonia; dTMP; dUMP; dihydrofolic acid; dihydrolipoylprotein; fMet-tRNA(fMet); folic acid; formic acid